Pathway: phosphatidylglycerol biosynthesis
Organism: Arabidopsis thaliana (Mouse-ear cress)

Class: Phospholipid metabolism

Sub-pathway: phosphatidylglycerol from CDP-diacylglycerol
Step 1 of 2: CDP-diacylglycerol--glycerol-3-phosphate 3-phosphatidyltransferase 1, chloroplastic/mitochondrial, gene PGPS1 (At2g39290), UniProt O80952, EC 2.7.8.5
  a CDP-1,2-diacyl-sn-glycerol + sn-glycerol 3-phosphate = a 1,2-diacyl-sn-glycero-3-phospho-(1'-sn-glycero-3'-phosphate) + CMP + H(+) [RHEA:12593] PMID:11741606
  Cofactors: Mn(2+)
  Location: Plastid, chloroplast membrane; Multi-pass membrane protein. Mitochondrion membrane; Multi-pass membrane protein
Step 1 of 2: CDP-diacylglycerol--glycerol-3-phosphate 3-phosphatidyltransferase 2, gene PGPS2 (At3g55030), UniProt Q9M2W3, EC 2.7.8.5
  a CDP-1,2-diacyl-sn-glycerol + sn-glycerol 3-phosphate = a 1,2-diacyl-sn-glycero-3-phospho-(1'-sn-glycero-3'-phosphate) + CMP + H(+) [RHEA:12593] PMID:11741606
  Cofactors: Mn(2+)
  Location: Microsome membrane; Multi-pass membrane protein. Endoplasmic reticulum membrane; Multi-pass membrane protein
Step 2 of 2: Phosphatidylglycerophosphate phosphatase 1, chloroplastic/mitochondrial, gene PGPP1 (At3g58830), UniProt Q9LXR9, EC 3.1.3.27
  a 1,2-diacyl-sn-glycero-3-phospho-(1'-sn-glycero-3'-phosphate) + H2O => a 1,2-diacyl-sn-glycero-3-phospho-(1'-sn-glycerol) + phosphate [RHEA:33751] PMID:27541283, PMID:27614107
  Cofactors: Mg(2+)
  Location: Plastid, chloroplast. Mitochondrion
  Evidence for the pathway: experimental (PMID:27541283, PMID:27614107)
Step 2 of 2: Phosphatidylglycerophosphate phosphatase PTPMT1, gene PTPMT1 (At2g35680), UniProt Q9ZQP1, EC 3.1.3.27, 3.1.3.16, 3.1.3.48
  O-phospho-L-seryl-[protein] + H2O = L-seryl-[protein] + phosphate [RHEA:20629]
  O-phospho-L-threonyl-[protein] + H2O = L-threonyl-[protein] + phosphate [RHEA:47004]
  O-phospho-L-tyrosyl-[protein] + H2O = L-tyrosyl-[protein] + phosphate [RHEA:10684]
  a 1,2-diacyl-sn-glycero-3-phospho-(1'-sn-glycero-3'-phosphate) + H2O => a 1,2-diacyl-sn-glycero-3-phospho-(1'-sn-glycerol) + phosphate [RHEA:33751] PMID:29476828
  Evidence for the pathway: curator inference (PMID:29476828)
Step 2 of 2: Phosphatidylglycerophosphate phosphatase PTPMT2, gene PTPMT2 (At5g56610), UniProt Q6NKR2, EC 3.1.3.27, 3.1.3.16, 3.1.3.48
  O-phospho-L-seryl-[protein] + H2O = L-seryl-[protein] + phosphate [RHEA:20629]
  O-phospho-L-threonyl-[protein] + H2O = L-threonyl-[protein] + phosphate [RHEA:47004]
  O-phospho-L-tyrosyl-[protein] + H2O = L-tyrosyl-[protein] + phosphate [RHEA:10684]
  a 1,2-diacyl-sn-glycero-3-phospho-(1'-sn-glycero-3'-phosphate) + H2O => a 1,2-diacyl-sn-glycero-3-phospho-(1'-sn-glycerol) + phosphate [RHEA:33751] PMID:29476828
  Evidence for the pathway: curator inference (PMID:29476828)
